MNXR202085: reaction in the MetaNetX namespace

Reaction: 2 (S)-lactate (MNXM1371363) [side 1] + prostaglandin H2 (MNXM730289) [side 2] = 2 (S)-lactate (MNXM1371363) [side 2] + prostaglandin H2 (MNXM730289) [side 1]
Mass and charge balanced. Transport between compartments.

The same reaction in each source database:
- Rhea 74379: prostaglandin H2(out) + 2 (S)-lactate(in) = prostaglandin H2(in) + 2 (S)-lactate(out)
